# Localized autosomal recessive hypotrichosis
KEGG disease H00784
Category: Skin disease

Localized autosomal recessive hypotrichosis (LAH) is a rare non-syndromic human alopecia/hypotrichosis that is inherited as an autosomal recessive trait. Affected individuals display short, sparse hairs on the scalp, trunk, and extremities. Facial hair including the eye-brows, eye-lashes and beard show a broad range of hypotrichosis from almost normal to less dense condition. Patients' skin is normal.

[Genes]
* (LAH1) DSG4 (desmoglein 4)
* (LAH2) LIPH (lipase H)
* (LAH3) P2Y5 (lysophosphatidic acid receptor 6)

[Pathways]
* Cornified envelope formation (hsa04382)
* Cadherin signaling (hsa04519)

[Networks]
* Cornified envelope formation (nt06545)
* Cadherin signaling (nt06549)

[Parent group]
* Hypotrichosis

[Classification]
* Human diseases in ICD-11 classification > 14 Diseases of the skin > Genetic or developmental disorders affecting the skin > EC21  Genetic defects of hair or hair growth
* Pathway-based classification of diseases > Cellular processes > nt06549  Cadherin signaling
* Pathway-based classification of diseases > Cellular processes > nt06545  Cornified envelope formation

[Cross-references]
* ICD-11: EC21.2
* MeSH: C564312 C536973 C566950
* OMIM: 607903 604379 278150

[References]
* Kljuic A et al. Desmoglein 4 in hair follicle differentiation and epidermal adhesion: evidence from inherited hypotrichosis and acquired pemphigus vulgaris. Cell 113:249-60 (2003) doi:10.1016/S0092-8674(03)00273-3
* Wajid M et al. Localized autosomal recessive hypotrichosis due to a frameshift mutation in the desmoglein 4 gene exhibits extensive phenotypic variability within a Pakistani family. J Invest Dermatol 127:1779-82 (2007) doi:10.1038/sj.jid.5700791
* Pasternack SM et al. G protein-coupled receptor P2Y5 and its ligand LPA are involved in maintenance of human hair growth. Nat Genet 40:329-34 (2008) doi:10.1038/ng.84
* Kazantseva A et al. Human hair growth deficiency is linked to a genetic defect in the phospholipase gene LIPH. Science 314:982-5 (2006) doi:10.1126/science.1133276
* Miller J et al. Atrichia caused by mutations in the vitamin D receptor gene is a phenocopy of generalized atrichia caused by mutations in the hairless gene. J Invest Dermatol 117:612-7 (2001) doi:10.1046/j.0022-202x.2001.01438.x
